Organism: Homo sapiens

Subunits
Mastermind-like protein 1 (MAML1, UniProt Q92585). Acts as a transcriptional coactivator for NOTCH proteins. Has been shown to amplify NOTCH-induced transcription of HES1. Enhances phosphorylation and proteolytic turnover of the NOTCH intracellular domain in the nucleus through interaction with CDK8. Binds to CREBBP/CBP which promotes nucleosome acetylation at NOTCH enhancers and activates transcription. Induces phosphorylation and localization of CREBBP to nuclear foci. Plays a role in hematopoietic development by regulating NOTCH-mediated lymphoid cell fate decisions.
Neurogenic locus notch homolog protein 1 (NOTCH1, UniProt P46531). Functions as a receptor for membrane-bound ligands Jagged1, Jagged2 and Delta1 to regulate cell-fate determination. Upon ligand activation through the released notch intracellular domain (NICD) it forms a transcriptional activator complex with RBP-J kappa and activates genes of the enhancer of split locus. Affects the implementation of differentiation, proliferation and apoptotic programs. May be important for normal lymphocyte function. In altered form, may contribute to transformation or progression in some T-cell neoplasms. Involved in the maturation of both CD4+ and CD8+ cells in the thymus. May be important for follicular differentiation and possibly cell fate selection within the follicle. During cerebellar development, may function as a receptor for neuronal DNER and may be involved in the differentiation of Bergmann glia
Recombining binding protein suppressor of hairless (RBPJ, UniProt Q06330). Transcriptional regulator that plays a central role in Notch signaling, a signaling pathway involved in cell-cell communication that regulates a broad spectrum of cell-fate determinations. Acts as a transcriptional repressor when it is not associated with Notch proteins. When associated with some NICD product of Notch proteins (Notch intracellular domain), it acts as a transcriptional activator that activates transcription of Notch target genes. Probably represses or activates transcription via the recruitment of chromatin remodeling complexes containing histone deacetylase or histone acetylase proteins, respectively. Specifically binds to the immunoglobulin kappa-type J segment recombination signal sequence. Binds specifically to methylated DNA.

Enzyme or complex: Notch1-fraction 30 complex